# subfamily1 netrin
Organism: Homo sapiens
Source: HPMR, functional category of intercellular communication
Parent category: receptor

Members (1):
1. UNC5B